Organism: Homo sapiens

Complexes listed under this subunit:
- [this subunit] x4 [PDB; PDB:3zkg, PDB:6uj0, PDB:2ewy, PDB:3zlq, PDB:3zkn, PDB:3zkm, PDB:4bel, PDB:4bfb]

Subunit: BACE2